PIK3CB (Homo sapiens): relations recorded in PANTHER
These relations were computed from reaction records, so a cited paper may support only one of the underlying steps.

PIK3CB catalyses a step that precedes the step catalysed by INPP5A [PMID 2174051, 7624799, 7713498, 8246984, 9113989, 10358929 and 2 more]; INPPL1 [PMID 1374684, 1381348, 1652056, 2174051, 2466336, 2833705 and 171 more].